One subsystem of Koduru2022 - Lactococcus lactis subsp. cremoris NZ9000 (BioModels MODEL2210190009), a genome-scale metabolic model of Lactococcus cremoris subsp. cremoris NZ9000: 3 reactions.

reaction | equation | compartment | EC | gene rule | PMID
DNA synthesis LLA specific | 1.37 ATP + 0.32 dATP + 0.18 dCTP + 0.18 dGTP + 0.32 dTTP + 1.37 H2O → 0.01 DNA composition lactis specific + 1.37 ADP + 1.37 H + 1.37 Phosphate + Diphosphate | cytoplasm | - | - | -
protein synthesis LLA for lactis v1 | 0.087 L Alanyl tRNA Ala + 0.042 L Arginyl tRNA Arg + 0.047 L Asparaginyl tRNA Asn + 0.047 L Aspartyl tRNA Asp + 0.306 ATP + 0.049 L Cysteinyl tRNA Cys + 0.055 L Glutaminyl tRNA Gln + 0.055 L Glutamyl tRNA Glu + 0.059 Glycyl tRNA Gly + 2 GTP + 2.307 H2O + 0.018 L Histidyl tRNA His + 0.058 L Isoleucyl tRNA Ile + 0.088 L Leucyl tRNA Leu + 0.056 L Lysine tRNA Lys + 0.02 L Methionyl tRNA Met + 0.04 L Phenylalanyl tRNA Phe + 0.043 L Prolyl tRNA Pro + 0.059 L Seryl tRNA Ser + 0.066 L Threonyl tRNA Thr + 0.008 L Tryptophanyl tRNA Trp + 0.03 L Tyrosyl tRNA Tyr + 0.073 L Valyl tRNA Val → 0.001 Protein for biomass lactis specific v3 + 0.306 ADP + 2 GDP + 2.306 H + 2.306 Phosphate + 0.087 tRNA Ala + 0.042 tRNA Arg + 0.047 tRNA Asn + 0.047 tRNA Asp + 0.049 tRNA Cys + 0.055 tRNA Gln + 0.055 tRNA Glu + 0.059 tRNA Gly + 0.018 tRNA His + 0.058 tRNA Ile + 0.088 tRNA Leu + 0.056 tRNA Lys + 0.02 tRNA Met + 0.04 tRNA Phe + 0.043 tRNA Pro + 0.059 tRNA Ser + 0.066 tRNA Thr + 0.008 tRNA Trp + 0.03 tRNA Tyr + 0.073 tRNA Val | cytoplasm | - | - | -
RNA synthesis lactis specific | 0.66 ATP + 0.2 CTP + 0.32 GTP + 0.4 H2O + 0.22 UTP → 0.01 RNA biosynthesis lactis + 0.4 ADP + 0.4 H + 0.4 Phosphate + Diphosphate | cytoplasm | - | - | -

Subsystem: Biomass synthesis